C1y-C1y:C1y+*-*+O2x:C1x+O2x-C1x+O2x; C1y-C1y:C1y+*-*+O2x:C1y+C2b-C1y+C2b; O2x-O2x:O2x+*-*+C1y:C1y-C1y; O2x-O2x:O2x+*-*+C1y:C1y-C1y
KEGG reaction class RC00674 (atom-type changes at the reaction centre, the different atoms and the matched atoms)

Substrate-product pairs
  Prostaglandin H2 / Thromboxane A2

Reactions
  Prostaglandin H2 <=> Thromboxane A2 (R02268)
